Reaction: CTP:ethanolamine-phosphate cytidylyltransferase
KEGG reaction R02038

[Equation]
CTP + Ethanolamine phosphate <=> Diphosphate + CDP-ethanolamine

[Compounds]
  Diphosphate (C00013, H4P2O7)
  CTP (C00063, C9H16N3O14P3)
  Ethanolamine phosphate (C00346, C2H8NO4P)
  CDP-ethanolamine (C00570, C11H20N4O11P2)

[Substrate-product pairs]
  Ethanolamine phosphate / CDP-ethanolamine (RC00002)

[Pathways]
  Glycerophospholipid metabolism (map00564)
  Metabolic pathways (map01100)

[Modules]
  Phosphatidylethanolamine (PE) biosynthesis, ethanolamine => PE (M00092)

[Enzymes]
  ethanolamine-phosphate cytidylyltransferase (EC 2.7.7.14)

[Orthologs]
  ethanolamine-phosphate cytidylyltransferase (PCYT2, K00967): human PCYT2; budding yeast ECT1; Arabidopsis PECT1

[Cross-references]
  RHEA: 24595
